Organism: Homo sapiens

Regulation collected from pathway and interaction resources:
- FOXP3 (Forkhead box protein P3) regulates transcription of [this gene product] [HTRIdb; PMID 20554955]

Intercellular roles and location: intracellular, transmembrane, transmembrane predicted

Target: ASPRV1
Identifier: Q53RT3
Protein name: Retroviral-like aspartic protease 1